# CUL4B
Organism: Homo sapiens

Complexes listed under this subunit:
CUL4B x4 [PDB; PDB:4a64, PDB:8ei1]